# C1y-C5x:*-*:C1x+N1y+O1a-C1x+N1y+O5x
KEGG reaction class RC02268 (atom-type changes at the reaction centre, the different atoms and the matched atoms)

Substrate-product pairs:
* 4-Hydroxyifosfamide / 4-Ketoifosfamide

Reactions:
* 4-Hydroxyifosfamide <=> 4-Ketoifosfamide (R08291)
